A compound

Properties:
  Formula: C54H92O23
  Exact mass: 1108.6029
  Mol weight: 1109.29

Reactions:
  UDP-glucose + Ginsenoside Rd <=> UDP + this compound (R10607, EC 2.4.1.314)

Pathways:
  Biosynthesis of various plant secondary metabolites (map00999)
  Biosynthesis of secondary metabolites (map01110)

Classification:
  Lipids > PR  Prenol lipids > PR01 Isoprenoids > PR0106 C30 isoprenoids (triterpenes) > PR010608 Dammarane triterpenoids
  Secondary metabolites in pathway maps [br08011.html] > Biosynthetic pathways and modules of secondary metabolites
  Dietary phytochemicals [br08012.html] > Other phytochemicals

The compound described above: Ginsenoside Rb1
KEGG compound C20713

Cross-references:
  CAS: 41753-43-9
  PubChem: 254741182
  LIPIDMAPS: LMPR0106080013
